Organisms with evidence: not recorded in this copy
Source: MetaCyc

Steps:
1. reaction without a stored equation
2. reaction without a stored equation
3. reaction without a stored equation
4. reaction without a stored equation
5. reaction without a stored equation

Pathway name: cyathin biosynthesis

Identifier: PWY-8409
Pathway class: Antibiotic Biosynthesis
Expected taxonomic range: Fungi
